Curated chemical-gene interactions, Comparative Toxicogenomics Database
Organism: organism not stated

The compound results in decreased activity of protein:
- NAMPT (PMID 23834033)

Compound: N-(4-(1-benzoylpiperidin-4-yl)butyl)-3-(pyridin-3-yl)acrylamide (MeSH C480543)
